Organism: Homo sapiens

Regulation collected from pathway and interaction resources:
1. GUCY2D (Retinal guanylyl cyclase 1) acts on [this gene product] [HPRD, PhosphoPoint; PMID 9698373]
2. HSF1 (Heat shock factor protein 1) represses transcription of [this gene product] [TRRUST, DoRothEA confidence D; PMID 22129966]

Intercellular roles and location: extracellular, intracellular, ligand, secreted

Target: GUCA2B
Identifier: Q16661
Protein name: Guanylate cyclase activator 2B